Organism: Homo sapiens
Source: DisGeNet, disease

Members (2):
1. CLCF1, CRLF1

Category: COLD-INDUCED SWEATING SYNDROME 2